Automatic matches of the figure's words to Homo sapiens gene names (unchecked): CAT

Caption: The proposed mechanism of action for IQ. Improvements in stress resistance and mitophagy induction through the Sch9/Rim15/Msn signaling pathway are involved in the antiaging effect of IQ on yeasts.
Paper: Isoquercitrin from Apocynum venetum L. Exerts Antiaging Effects on Yeasts via Stress Resistance Improvement and Mitophagy Induction through the Sch9/Rim15/Msn Signaling Pathway. Yanan Liu, et al. Antioxidants (Basel). 2023 Nov;12(11). PMC10669743, F9
Pathway figure: Proposed mechanism of action for IQ
